Candidate Homo sapiens genes, from OCR of the figure and alias matching: STAT2, STAT3, RBX1, CISH, STAT1, TYK2, STAT4, JAK1, CUL5, STAT5B, STAT6, JAK2, JAK3, STAT5A

Caption: In general, cytokine binding to a cognate receptor results in activation of the JAK/STAT pathway and induction of Socs gene transcription in a STAT-dependent manner. The SOCS proteins then inhibit signalling either by direct inhibition of JAK kinase activity (SOCS1: S1), SH2-recruitment to the receptor cytoplasmic domain, followed by inhibition of JAK activity (SOCS3: S3), or by competition with STAT-SH2 domains for specific receptor phosphotyrosine residues (CIS, SOCS2). An additional level of regulation is provided by an E3 ubiquitin-ligase complex bound to the SOCS box motif, which ubiquitinates the associated proteins targeting them for proteasomal degradation (inset).
Paper: SOCS Regulation of the JAK/STAT Signalling Pathway. Ben A. Croker, et al. Semin Cell Dev Biol. ;19(4):414-422. PMC2597703, Figure 1
Pathway figure: SOCS Regulation of the JAK/STAT Signalling Pathway
